# Eliglustat (USAN/INN)
KEGG drug D09893

## Properties
Formula: C23H36N2O4
Exact mass: 404.2675
Mol weight: 404.54

## Efficacy
Glucosylceramide synthase inhibitor

## Targets
UGCG

## Pathways of the targets
Sphingolipid metabolism (hsa00600)

## Metabolism
Enzyme: CYP2D6; CYP3A4
Transporter: ABCB1

## Interactions
Drug interaction

## Class
Metabolizing enzyme substrate
DG01644  CYP2D6 substrate
DG01633  CYP3A/CYP3A4 substrate
DG02913  CYP3A4 substrate
Transporter substrate
DG01665  ABCB1 substrate

## Classification
Anatomical Therapeutic Chemical (ATC) classification > A ALIMENTARY TRACT AND METABOLISM > A16 OTHER ALIMENTARY TRACT AND METABOLISM PRODUCTS > A16A OTHER ALIMENTARY TRACT AND METABOLISM PRODUCTS > A16AX Various alimentary tract and metabolism products > A16AX10 Eliglustat
Drug groups > Metabolizing enzyme substrate > DG01644  CYP2D6 substrate > DG00148  Eliglustat
Drug groups > Metabolizing enzyme substrate > DG01633  CYP3A/CYP3A4 substrate > DG02913  CYP3A4 substrate > DG00148  Eliglustat
Drug groups > Transporter substrate > DG01665  ABCB1 substrate > DG00148  Eliglustat
Target-based classification of drugs > Enzymes > Transferases (EC2) > Hexosyltransferases > UGCG
Drug metabolizing enzymes and transporters [br08309.html] > Drug metabolizing enzymes
Drug metabolizing enzymes and transporters [br08309.html] > Drug transporters

## Comment
Treatment of lysosomal storage disorders
ATC code: A16AX10
Chemical structure group: DG00148
Product (DG00148): D09894<JP/US>

## Cross-references
CAS: 491833-29-5
PubChem: 135626642
LigandBox: D09893
